Organism: Homo sapiens
Source: CollecTRI2
Regulator class: DNA-binding transcription factor
Content: signed links from curated resources and from text mining of abstracts (ExTRI2); counts in brackets are statements of an increase or a decrease

Activated targets (7):
- FOXP3 (forkhead box P3): ExTRI2; PMID 37413709
- LNPEP (leucyl and cystinyl aminopeptidase): SIGNOR (2 up, 0 down); PMID 15894523
- CD274 (CD274 molecule): ExTRI2; PMID 38211652
- RAB11FIP3 (RAB11 family interacting protein 3): ExTRI2; PMID 38211652
- DLG4 (discs large MAGUK scaffold protein 4): ExTRI2 (3 up, 0 down); PMID 15494726
- IL2RA (interleukin 2 receptor subunit alpha): ExTRI2; PMID 26062998
- HES1 (hes family bHLH transcription factor 1): ExTRI2; PMID 36537580

Targets with no sign in the literature, given a positive sign by the database's default rules (4):
- CTSK (cathepsin K): NTNU Curated; PMID 17403896
- MYH1 (myosin heavy chain 1): ExTRI2; PMID 22638570
- MYH14 (myosin heavy chain 14): NTNU Curated; PMID 22638570
- MYH7B (myosin heavy chain 7B): ExTRI2, NTNU Curated; PMID 22638570

Regulator: IKZF4 (IKAROS family zinc finger 4)
